ACVR1+TGFBR1+TGFBR2
Organism: Homo sapiens

Ligands in cell-cell communication lists:
1. TGFB1 (Transforming growth factor beta-1 proprotein): listed by CellChatDB (via LIANA), CellChatDB v2, LIANA consensus; TGFb signalling; secreted signaling; PMID 29376829
2. TGFB2 (Transforming growth factor beta-2 proprotein): listed by CellChatDB (via LIANA), CellChatDB v2, LIANA consensus; TGFb signalling; secreted signaling; PMID 29376829
3. TGFB3 (Transforming growth factor beta-3 proprotein): listed by CellChatDB (via LIANA), CellChatDB v2, LIANA consensus; TGFb signalling; secreted signaling; PMID 29376829